# spat3

Organism: Caenorhabditis elegans
Source: UbiBrowser, known E3 ligase substrates

E3 family: Other

Substrates (1):
- his68: PMID 29386386
